Reaction: Cholesterol-Ester-Tetraco + CoA = tetracosanoyl-CoA + cholesterol
Not balanced or not checked.
Compounds:
- Cholesterol-Ester-Tetraco (MNXM1092264; biggM:M01508)
- CoA (MNXM727276; chebi:57287), C21H32N7O16P3S, charge -4, SMILES CC(C)(COP(=O)([O-])OP(=O)([O-])OC[C@H]1O[C@@H](N2C=NC3=C2N=CN=C3N)[C@H](O)[C@@H]1OP(=O)([O-])[O-])[C@@H](O)C(=O)NCCC(=O)NCCS
- tetracosanoyl-CoA (MNXM1104012; chebi:65052), C45H78N7O17P3S, charge -4, SMILES CCCCCCCCCCCCCCCCCCCCCCCC(=O)SCCNC(=O)CCNC(=O)[C@H](O)C(C)(C)COP(=O)([O-])OP(=O)([O-])OC[C@H]1O[C@@H](N2C=NC3=C2N=CN=C3N)[C@H](O)[C@@H]1OP(=O)([O-])[O-]
- cholesterol (MNXM726122; chebi:16113), C27H46O, charge 0, SMILES CC(C)CCC[C@@H](C)[C@H]1CC[C@H]2[C@@H]3CC=C4C[C@@H](O)CC[C@]4(C)[C@H]3CC[C@]12C

The same reaction in each source database:
- BiGG: Coenzyme A + Cholesterol-Ester-Tetraco = Tetracosanoyl CoA   n C240CoA  C45H78N7O17P3S + Chsterol c

Names: Acyl Coenzyme A:Cholesterol O-Acyltransferase

Source identifiers: BiGG HMR_3657
MetaNetX MNXR158746
